Possible Homo sapiens genes, matched automatically to the figure's text: TNF, FADD, BAX, TRADD, HTRA2, TLR4, GSDMD, NLRP3, MLKL, GSDME

Caption: Cellular Regulatory Pathways of Apoptosis, Necroptosis, and Pyroptosis. A. Apoptosis Pathways: a. Extrinsic Apoptosis Pathway: Triggered by the binding of death receptor ligands to their receptors, forming the DISC, which subsequently activates Caspase-3/7. b. Intrinsic Apoptosis Pathway: Triggered by MOMP, leading to the release of cytochrome c, formation of the apoptosome with APAF-1, and activation of downstream apoptotic processes. B. Necroptosis Pathways: a. RIPK1/3-Mediated Necroptosis: Initiated by the binding of TNF to TNFR: (i. Ubiquitinated RIPK1: Does not induce cell death. ii. Non-ubiquitinated RIPK1: Induces apoptosis. iii. Non-ubiquitinated RIPK1 and absence of Caspase-8: RIPK1 binds and phosphorylates RIPK3, forming the necrosome, which induces necroptosis.) b. RIPK3-Mediated Necroptosis: Triggered by the binding of LPS to TLR4, inducing phosphorylation of RIPK3 and subsequent necroptosis. C. Pyroptosis Pathways: a. GSDMD-Mediated Pyroptosis: Triggered by LPS, leading to the cleavage of GSDMD and formation of GSDMD-N oligomeric pores in the cell membrane, inducing pyroptosis. b. GSDME-Mediated Pyroptosis: Activated by upstream Caspase-3 cleavage of GSDME, forming pore-like structures in the cell membrane and inducing pyroptosis
Paper: Targeting cell death: a promising approach for colorectal cancer therapy. Chengfeng Xiao, et al. Cancer Cell Int. 2026;26(NA). PMC13202956, F1
Pathway figure: Cellular Regulatory Pathways of Apoptosis, Necroptosis, and Pyroptosis
